Pathway figure: Theoretical background for an interaction between cyclooxygenase and the renin-angiotensin-aldosterone systems
Paper: Interactions between the Cyclooxygenase Metabolic Pathway and the Renin-Angiotensin-Aldosterone Systems: Their Effect on Cardiovascular Risk, from Theory to the Clinical Practice. Jakub Gawrys, et al. Biomed Res Int. 2018;2018:7902081. PMC6189683, F1
